Pathway figure: Subversion of Innate Defenses by the Interplay between DENV and Pre-Existing Enhancing Antibodies: TLRs Signaling Collapse
Paper: Subversion of Innate Defenses by the Interplay between DENV and Pre-Existing Enhancing Antibodies: TLRs Signaling Collapse. Naphak Modhiran, et al. PLoS Negl Trop Dis. 2010 Dec;4(12):e924. PMC3006139, Figure 6
Automatic matches of the figure's words to Homo sapiens gene names (unchecked): TLR4, TIRAP, TLR7, TLR3, MYD88, IRAK4, IRAK1, TANK, IRF7, NFKBIE

Caption: DENV-ADE infection down-regulates TLR-4 and endosomal TLRs synthesis while strongly stimulates SARM and TANK, negative regulators of TRIF and TRAF-6, respectively. These events result in suppression of innate responses mediated through the TLR-signaling pathway.
